Tetrahydrofolate interconversion in Synechococcus sp. (strain CC9311)

Class: One-carbon metabolism

Member: Bifunctional protein FolD, gene folD (sync_0990), UniProt Q0IBG9, EC 1.5.1.5, 3.5.4.9
  (6R)-5,10-methylene-5,6,7,8-tetrahydrofolate + NADP(+) = (6R)-5,10-methenyltetrahydrofolate + NADPH [RHEA:22812]
  (6R)-5,10-methenyltetrahydrofolate + H2O = (6R)-10-formyltetrahydrofolate + H(+) [RHEA:23700]
  Function: Catalyzes the oxidation of 5,10-methylenetetrahydrofolate to 5,10-methenyltetrahydrofolate and then the hydrolysis of 5,10-methenyltetrahydrofolate to 10-formyltetrahydrofolate.
  Evidence for the pathway: by sequence model
Member: Serine hydroxymethyltransferase, gene glyA (sync_0300), UniProt Q0IDD8, EC 2.1.2.1
  (6R)-5,10-methylene-5,6,7,8-tetrahydrofolate + glycine + H2O = (6S)-5,6,7,8-tetrahydrofolate + L-serine [RHEA:15481]
  Cofactors: pyridoxal 5'-phosphate
  Location: Cytoplasm
  Evidence for the pathway: by sequence model
